Caption: Putative scheme of signal transduction in thyreocyte according to Riesco-Eizaguirre and Santisteban and Rivas and Santisteban [, ]. TSH-stimulated 18F-FDG uptake is mediated via adenylate cyclase (AC) and cAMP, ras, PI3K, and Akt. Iodide uptake is regulated by PKA. Mitogenactivated protein (MAP) kinase pathway involving B-type Raf (BRAF), extracellular signal–regulated kinase, and mitogenactivated protein kinase kinase is supposed to steer cell proliferation. The Gly12Ser point mutation of K-ras oncogene as detected in ML-1 cells results in constitutive activation of K-ras-PI3K-Akt pathway in this cell line, leading to enhanced glucose transport and use
Paper: Regulators of glucose uptake in thyroid cancer cell lines. Shabnam Heydarzadeh, et al. Cell Commun Signal. 2020;18:83. PMC7268348, Fig. 5
Pathway figure: Putative scheme of signal transduction in thyreocyte according to Riesco-Eizaguirre and Santisteban and Rivas and Santisteban [, ]
